Organism: Pasteurellales
Source: RegPrecise 3
Regulator type: Transcription factor
Regulation mode: repressor
Genomes: Haemophilus influenzae Rd KW20 (11 genes); Mannheimia succiniciproducens MBEL55E (10 genes); Haemophilus somnus 2336 (10 genes); Haemophilus ducreyi 35000HP (11 genes); Pasteurella multocida subsp. multocida str. Pm70 (11 genes); Actinobacillus succinogenes 130Z (10 genes); Actinobacillus pleuropneumoniae serovar 7 str. AP76 (9 genes); Haemophilus parasuis SH0165 (8 genes); Aggregatibacter aphrophilus NJ8700 (11 genes)
Most common sites: AACTGGATATTTGCACAGTT, AACTGTGCAAATATCCAGTT, AACTGGATATTTATCCAGTT, TTCTGTATATAAAGACAGTG, AACTGTATAAGTAAACACTA, AACTGTACAAAATATCAGTT

Regulated gene orthologs, most conserved first:
- impA (SOS-response transcriptional repressors (RecA-mediated autopeptidases)): 9 of 9 genomes (HI1546, MS0831, HSM_1015, HD1063, PM0892, Asuc_0946, APP7_0382, HAPS_2271, NT05HA_0999)
- recN (DNA repair protein RecN): 9 of 9 genomes (HI0070, MS0741, HSM_0991, HD0815, PM0332, Asuc_0884, APP7_0025, HAPS_1355, NT05HA_1273)
- uvrD (ATP-dependent DNA helicase II): 9 of 9 genomes (HI1188, MS1368, HSM_1774, HD1032, PM0411, Asuc_1268, APP7_1377, HAPS_1067, NT05HA_1086)
- recA (Recombinase A): 9 of 9 genomes (HI0600, MS2243, HSM_0315, HD0410, PM1817, Asuc_0261, APP7_1202, HAPS_1186, NT05HA_1941)
- recX (Regulatory protein RecX): 9 of 9 genomes (HI0599, MS2242, HSM_0314, HD0411, PM1816, Asuc_0260, APP7_1201, HAPS_1185, NT05HA_1940)
- lexA (SOS-response repressor and protease LexA (EC 3.4.21.88)): 9 of 9 genomes (HI0749, MS0744, HSM_0711, HD0545, PM1181, Asuc_0877, APP7_1165, HAPS_0014, NT05HA_1581)
- ruvA (Holliday junction DNA helicase RuvA): 7 of 9 genomes (HI0313, MS0712, HSM_0142, HD1758, PM0977, Asuc_1800, NT05HA_1353)
- ruvB (Holliday junction DNA helicase RuvB): 7 of 9 genomes (HI0312, MS0713, HSM_0143, HD1757, PM0976, Asuc_1799, NT05HA_1352)
- ssb (Single-stranded DNA-binding protein): 7 of 9 genomes (HI0250, MS0585, HD1285, PM1950, Asuc_1880, HAPS_0372, NT05HA_2209)
- uvrA (Excinuclease ABC subunit A): 6 of 9 genomes (HI0249, MS0586, HSM_1049, PM1951, Asuc_1879, NT05HA_2208)
- mfd (Transcription-repair coupling factor (superfamily II helicase)): 3 of 9 genomes (HI1258, PM1041, NT05HA_0196)
- radA (DNA repair protein RadA): 3 of 9 genomes (HD1121, APP7_0940, HAPS_2014)
- mutH (DNA mismatch repair endonuclease MutH): 2 of 9 genomes (HD0544, APP7_1166)

Regulog: LexA - Pasteurellales
Biological process: SOS response
Effector: DNA damage
Regulator family: LexA
